PMID:29044429 lncRNAs mouse
GO-CAM causal activity model. Organism: Mus musculus.

Activities:
1. activity of Tslrn1 [mutant phenotype: PMID 29044429]
   part of: spermatogenesis [PMID 29044429]
Other statements:
- Dmrtc1b (located in spermatocyte) [direct assay: PMID 29044429]
- Firre (located in Sertoli cell) [direct assay: PMID 29044429]
- Firre (located in spermatocyte) [direct assay: PMID 29044429]
- Mcf2 (located in spermatocyte) [direct assay: PMID 29044429]
- Platr5 (located in spermatocyte) [direct assay: PMID 29044429]
- Sowahd (located in spermatocyte) [direct assay: PMID 29044429]
- Trpc5 (located in Sertoli cell) [direct assay: PMID 29044429]
- Trpc5 (located in spermatocyte) [direct assay: PMID 29044429]
- Trpc5os (located in spermatocyte) [direct assay: PMID 29044429]
- Tslrn1 (located in spermatocyte) [direct assay: PMID 29044429]

Gene products: Dmrtc1b, Firre, Mcf2, Platr5, Sowahd, Trpc5, Trpc5os, Tslrn1